Pathway figure: Everything Old Is New Again: Drug Repurposing Approach for Non-Small Cell Lung Cancer Targeting MAPK Signaling Pathway
Paper: Everything Old Is New Again: Drug Repurposing Approach for Non-Small Cell Lung Cancer Targeting MAPK Signaling Pathway. Anisha S. Jain, et al. Front Oncol. 2021;11:741326. PMC8526962, F5
Possible Homo sapiens genes, matched automatically to the figure's text: GRB2, TGFA, EGF
Possible Mus musculus genes, matched automatically to the figure's text: Grb2, Tgfa, Egf, ras

Caption: Small molecule inhibitors that are approved and are in clinical trials targeting Ras/Raf/MEK/ERK (MAPK) cascade for the treatment of NSCLC (, ).
